Organism: Rattus norvegicus
Source: CORUM
Purification: far western blotting
Reference: PMID 10336434

Subunits (3):
- Snap25 (synaptosome associated protein 25): Synaptosomal-associated protein 25
- Vamp2 (vesicle-associated membrane protein 2): Vesicle-associated membrane protein 2
- Stx2 (syntaxin 2): Syntaxin-2 

Complex: SNARE complex (Stx2, Snap25, Vamp2)
SNARE (N-ethylmaleimide-sensitive factor attachment protein receptor) complexes are responsible for membrane fusion in the secretory pathway.
Functions: vesicle fusion; synaptic vesicle transport; synaptic vesicle exocytosis
